Reaction: NAD+ + H2O + 2,4-Diaminopentanoate <-> NADH + H+ + NH3 + 2-Amino-4-oxopentanoate (SABIO-RK)